Organism: Bos taurus
Type: enzyme
General function: Involved in calcium ion binding

Associated metabolites:
Zinc

Protein: DMD protein (gene DMD, UniProt A8WFL6, BMDBP02315, locus Xq34)